A lipid-related gene of Mus musculus (LIPID MAPS Proteome Database).

GO function: prostaglandin transmembrane transporter activity (IDA)
GO process: prostaglandin transport (IDA)
GO component: integral component of plasma membrane (IC)
Domains: Kazal domain; Major facilitator superfamily domain; Organic anion transporter polypeptide OATP

Together, these records describe Slco2a1, solute carrier organic anion transporter family, member 2a1 (Mus musculus).